ADAMTSL1: pathway-derived functional interactions
Reactome functional interaction network. Organism: Homo sapiens.

- ADAMTSL1 is acted on by [catalysis] B3GLCT, POFUT2.